Organism: Escherichia coli K-12 MG1655
General function: transcription, DNA-templated

Gene Ontology:
Function: DNA binding; regulation of transcription, DNA-templated; transcription, DNA-templated

Protein: HTH-type transcriptional regulator YjdC (yjdC, b4135, UniProt P0ACU7)